Reaction: Arginyl-Lysyl-Aspartate (MNXM744630) [side 1] = Arginyl-Lysyl-Aspartate (MNXM744630) [side 2]
Mass and charge balanced. Transport between compartments.
Compounds:
- Arginyl-Lysyl-Aspartate (MNXM744630; biggM:arglysasp), C16H32N7O6, charge 1, SMILES NC(=[NH2+])NCCC[C@@H](N)C(=O)N[C@@H](CCCC[NH3+])C(=O)N[C@H](CC(=O)[O-])C(=O)O

The same reaction in each source database:
- BiGG: Arginyl-Lysyl-Aspartate [model boundary] = Arginyl-Lysyl-Aspartate [extracellular]

Names: Exchange of ArgLysAsp

Source identifiers: BiGG EX_arglysasp_e
MetaNetX MNXR156695
